Prolongation of Action Potential Duration leads to Prolongation of QT interval
Key event relationship 2540, AOP-Wiki
Upstream event: Prolongation of Action Potential Duration
Downstream event: Prolongation of QT interval

Part of:
- hERG channel blockade leading to sudden cardiac death (AOP 433)
- Inhibition, Ether-a-go-go (ERG) Voltage-Gated Potassium Channel leading to heart failure (AOP 555)